nitrate reduction V (assimilatory)

6 reactions in ModelSEED biochemistry, ordered through shared intermediates.

1. L-Glutamate:NADP+ oxidoreductase (deaminating) (rxn00184): H2O + NADP + L-Glutamate <=> NADPH + NH3 + 2-Oxoglutarate + H+. EC 1.4.1.3, 1.4.1.4; dG'0 8.4 +/- 0.6 kcal/mol (openTECR)
2. L-Glutamate:ammonia ligase (ADP-forming) (rxn00187): ATP + NH3 + L-Glutamate <=> ADP + Phosphate + L-Glutamine + H+. EC 6.3.1.2; dG'0 -4.1 +/- 0.6 kcal/mol (openTECR)
3. nitrite:NADP+ oxidoreductase (rxn00572): NADPH + 2 H+ + Nitrate => H2O + NADP + Nitrite. EC 1.7.1.2, 1.7.1.3
4. NIRBD-RXN.c (rxn00568): 3 NADH + 4 H+ + Nitrite => 2 H2O + 3 NAD + NH3. EC 1.6.6.-, 1.7.1.15, 1.7.1.4
5. Nitrite reductase (NAD(P)H) (rxn00569): 3 NADPH + 4 H+ + Nitrite => 2 H2O + 3 NADP + NH3. EC 1.7.1.4
6. Nitrite reductase (NAD(P)H) (rxn26394): 4 H+ + Nitrite + 3 NADH-P-OR-NOP <=> 2 H2O + NH3 + 3 NAD-P-OR-NOP. EC 1.7.1.4

Classes: Nitrate Reduction; Nitrogen Compound Metabolism; Inorganic Nutrient Metabolism; Degradation/Utilization/Assimilation

Contains: L-glutamate biosynthesis III; L-glutamine biosynthesis I